Reaction: UDP + N-acetyl-alpha-D-glucosaminide-[heparan sulfate] = UDP-N-acetyl-alpha-D-glucosamine + Heparan-glucuronate-terminal
Not balanced or not checked.
Compounds:
- UDP (MNXM1102128; chebi:58223), C9H11N2O12P2, charge -3, SMILES O=C1C=CN([C@@H]2O[C@H](COP(=O)([O-])OP(=O)([O-])[O-])[C@@H](O)[C@H]2O)C(=O)N1
- N-acetyl-alpha-D-glucosaminide-[heparan sulfate] (MNXM167900; metacycM:Heparan-NAc-glucosaminide), C8H14NO6*, charge 0, SMILES [*]O[C@H]1O[C@H](CO)[C@@H](O)[C@H](O)[C@H]1NC(C)=O
- UDP-N-acetyl-alpha-D-glucosamine (MNXM1104529; chebi:57705), C17H25N3O17P2, charge -2, SMILES CC(=O)N[C@H]1[C@@H](OP(=O)([O-])OP(=O)([O-])OC[C@H]2O[C@@H](N3C=CC(=O)NC3=O)[C@H](O)[C@@H]2O)O[C@H](CO)[C@@H](O)[C@@H]1O
- Heparan-glucuronate-terminal (MNXM526216; seedM:cpd27236), C7H10O6*, charge -1, SMILES [*]O[C@H]1O[C@H](C(=O)[O-])[C@@H](O)[C@H](O)[C@H]1C

The same reaction in each source database:
- ModelSEED: UDP-N-acetylglucosamine + Heparan-glucuronate-terminal = UDP + H+ + Heparan-NAc-glucosaminide

Names: alpha-N-acetylglucosaminyltransferase II glucuronyl-N-acetylglucosaminylproteoglycan alpha-1,4-N-acetylglucosaminyltransferase; 2.4.1.224-RXN.c; UDP-N-acetyl-D-glucosamine:beta-D-glucuronosyl-(1->4)-N-acetyl-alpha-D-glucosaminyl-proteoglycan 4-alpha-N-acetylglucosaminyltransferase; glucuronosyl-N-acetylglucosaminyl-proteoglycan 4-alpha-N-acetylglucosaminyltransferase; 2.4.1.224-RXN.g
EC numbers: 2.4.1.224 (glucuronosyl-N-acetylglucosaminyl-proteoglycan 4-alpha-N-acetylglucosaminyltransferase)
Source identifiers: ModelSEED rxn17573, ModelSEED rxn17574
MetaNetX MNXR174117
